Pathway figure: Modulation of neurophysiology by S1R
Paper: Neuronal Sigma-1 Receptors: Signaling Functions and Protective Roles in Neurodegenerative Diseases. Daniel A. Ryskamp, et al. Front Neurosci. 2019;13:862. PMC6736580, FIGURE 1

Caption: Modulation of neurophysiology by S1R. Normally residing at the MAM, S1R is released from BiP upon activation from ER calcium depletion, ER stress or agonist stimulation, freeing it to interact with its client proteins. Within the MAM, S1R regulates lipid dynamics and chaperones InsP3R3 to the MAM, facilitating calcium flux from the ER to mitochondria. This enhances ATP production. S1R’s actions on transcriptional pathways counteract oxidative stress through upregulation of antioxidants. Once activated, S1R redistributes to the entire ER network where it interacts with additional targets including InsP3R1, STIM1 and several plasma membrane ion channels and receptors. For example, S1R activation by pridopidine in striatal MSNs attenuates ER calcium release from InsP3R1 when it is hyperactive in HD from mutant Huntingtin protein, leading to suppression of synaptotoxic signals mediated by store-operated calcium entry channels (SOCCs). Conversely, nSOC pathway activity is important for mushroom spine stability in AD, but it is downregulated from reduced ER calcium leakage in AD models. In hippocampal neurons, S1R decreases ER calcium levels, possibly though positive regulation of presenilin leak channels (not shown). This restores nSOC pathway activity and promotes mushroom spine stability. S1R activation also limits excitotoxicity by decreasing activity of Nav and Cav channels, while promoting activity of some Kv channels. S1R enhances NMDAR activity, which is important for induction of LTP as well as activation of calcium-dependent transcription factors. S1R also modulates several GPCRs, which can influence several physiological processes including monoamine neurotransmission. Moreover, S1R activation promotes synaptic plasticity and neuronal survival through upregulation of BDNF expression and secretion as well as direct stimulation of TrkB receptors. S1R monomers are shown with the crystal structure adapted from , but S1R ligand-dependent oligomerization/monomerization may confer specificity in its diverse actions.
